Candidate Homo sapiens genes, from OCR of the figure and alias matching: JAK2, STAT1, JAK1, VCAM1

Caption: Signaling pathways induced by the activation of the receptor of AGEs. (a) RAGE is a cell surface receptor composed of three extracellular domains, a transmembrane domain, and a short cytoplasmic tail. (b) AGEs bind to RAGE’s extracellular portion and induce activation of the cytoplasmic domain, leading to different signaling pathways, which will finally result in the stimulation of transcription factors such as NF-KB and ISRE. Three pathways that can lead to such a response: (c) activation of the protein p21, which induces RAF-1, MEKK-1, and MEK 3/6 proteins that activate the factors ERK, JNK, and MAPK, which translocate to the cell nucleus. (d) Activation of the JAK2/STAT1 pathway, where STAT1 dimerizes and binds to the IRF1 sequence to translocate to the cell nucleus, binding to the ISRE segment and inducing transcription of proinflammatory cytokines. (e) Activation of the NADPH oxidase that leads to the stimulation of NF-KB. These processes can be activated by other molecules such as S100, Mac-1, HMBG-1, and β-amyloids. NF-kB: nuclear factor kappa light chain enhancer of activated B cells, ISRE: interferon-sensitive response element, TNFα: tumor necrosis factor-alpha, IL: interleukins, VCAM-1: adherence and growth factors as the vascular cell adhesion molecule-1, TGF-β1: transforming growth factor β, RAF-1: proto-oncogene serine/threonine kinase, MEKK-1: mitogen-activated protein kinase kinase kinase 1, MEK 3/6: mitogen-activated protein kinase kinase, ERK: extracellular signal-regulated kinase, JNK: c-Jun N-terminal kinase, MAPK: mitogen-activated protein kinase, JAK: Janus kinase, STAT: signal transducer and activators of transcription, IRF1: interferon regulatory factor-1, S 100: calgranulin, and HMBG1: high-mobility group box 1.
Paper: Advanced Glycation End Products: New Clinical and Molecular Perspectives. Juan Salazar, et al. Int J Environ Res Public Health. 2021 Jul;18(14):7236. PMC8306599, F2
Pathway figure: Advanced Glycation End Products: New Clinical and Molecular Perspectives
